Functional roles, each with the reactions it catalyses.

Glutathione synthetase (EC 6.3.2.3)
  rxn00351: ATP + Glycine + gamma-Glutamylcysteine => ADP + Phosphate + GSH + H+
Aspartate carbamoyltransferase (EC 2.1.3.2)
  rxn01018: L-Aspartate + Carbamoylphosphate <=> Phosphate + H+ + N-Carbamoyl-L-aspartate
Ornithine carbamoyltransferase (EC 2.1.3.3)
  rxn01019: Ornithine + Carbamoylphosphate <=> Phosphate + H+ + Citrulline

Name of this SEED subsystem: CBSS-320372.3.peg.6046
Class: Clustering-based subsystems